MNXR199274: reaction in the MetaNetX namespace

Reaction: Trehalose mycolic-beta-ketoester (MNXM1562574) + H(+) (MNXM1) + NADPH (MNXM738702) = Trehalose monomycolate (MNXM1562575) + NADP(+) (MNXM5)
Mass and charge balanced.
Compounds:
- Trehalose mycolic-beta-ketoester (MNXM1562574; keggC:C22875), C22H36O13*2, charge 0, SMILES [*]CCCCC(=O)C(CCC[*])C(=O)OC[C@H]1O[C@H](O[C@H]2O[C@H](CO)[C@@H](O)[C@H](O)[C@H]2O)[C@H](O)[C@@H](O)[C@@H]1O
- H(+) (MNXM1; mnx:PROTON), H, charge 1, SMILES [H+]
- NADPH (MNXM738702; chebi:57783), C21H26N7O17P3, charge -4, SMILES NC(=O)C1=CN([C@@H]2O[C@H](COP(=O)([O-])OP(=O)([O-])OC[C@H]3O[C@@H](N4C=NC5=C4N=CN=C5N)[C@H](OP(=O)([O-])[O-])[C@@H]3O)[C@@H](O)[C@H]2O)C=CC1
- Trehalose monomycolate (MNXM1562575; keggC:C22876), C22H38O13*2, charge 0, SMILES [*]CCCCC(O)C(CCC[*])C(=O)OC[C@H]1O[C@H](O[C@H]2O[C@H](CO)[C@@H](O)[C@H](O)[C@H]2O)[C@H](O)[C@@H](O)[C@@H]1O
- NADP(+) (MNXM5; chebi:58349), C21H25N7O17P3, charge -3, SMILES NC(=O)C1=CC=C[N+]([C@@H]2O[C@H](COP(=O)([O-])OP(=O)([O-])OC[C@H]3O[C@@H](N4C=NC5=C4N=CN=C5N)[C@H](OP(=O)([O-])[O-])[C@@H]3O)[C@@H](O)[C@H]2O)=C1

The same reaction in each source database:
- KEGG R13276: Trehalose monomycolate + NADP+ <=> Trehalose mycolic-beta-ketoester + NADPH + H+
